Operon: eutSPQTDMNEJGHA
Species: Escherichia coli K-12 MG1655
Database: RegulonDB 14.5
Location: 2565481-2575805, reverse strand
Promoter sequences: the transcription start is the capital letter

Genes in order:
1. eutS (b2462): putative ethanolamine catabolic microcompartment shell protein EutS
2. eutP (b2461): putative ethanolamine utilization acetate kinase EutP
3. eutQ (b2460): putative ethanolamine utilization acetate kinase EutQ
4. eutT (b2459): putative ethanolamine utilization cobalamin adenosyltransferase
5. eutD (b2458): phosphate acetyltransferase EutD
6. eutM (b2457): putative ethanolamine catabolic microcompartment shell protein EutM
7. eutN (b2456): putative ethanolamine catabolic microcompartment shell protein EutN
8. eutE (b2455): acetaldehyde dehydrogenase (acetylating) EutE
9. eutJ (b2454): putative ethanolamine utilization chaperonin EutJ
10. eutG (b2453): putative alcohol dehydrogenase EutG
11. eutH (b2452): putative ethanolamine permease EutH
12. eutA (b2451): ethanolamine ammonia-lyase reactivase EutA

Transcription units:
- eutH, eutA; repressed by HipB. Weak evidence, PMID 21398637.
- eutN, eutE, eutJ, eutG. Weak evidence.
- eutS, eutP, eutQ, eutT, eutD, eutM, eutN, eutE, eutJ, eutG, eutH, eutA. Weak evidence, PMID 31138611, 21070640, 39023255.
